Organism: Homo sapiens

Steps in order:

(1) L-tyrosine + tetrahydrobiopterin + oxygen → 4alpha-hydroxy-tetrahydrobiopterin + L-dopa
Inputs: O2 + tetrahydrobiopterin + tyr
Outputs: 4alpha-hydroxy-tetrahydrobiopterin + L-dopa
Location: cytosol
Catalysed by: TH with cofactor tetrahydrobiopterin, Fe2+; inhibited by Zn2+; inhibited by Ni2+; inhibited by Co2+; activated by tetrahydrobiopterin; inhibited by a catecholamine; activated by Fe2+; inhibited by alpha-methyl-tyrosine (EC 1.14.16.2)
Where:
  tetrahydrobiopterin: any of L-erythro-5,6,7,8-tetrahydrobiopterin
  4alpha-hydroxy-tetrahydrobiopterin = 4a-hydroxy-L-erythro-5,6,7,8-tetrahydrobiopterin
  TH = complex of 4 tyrosine hydroxylase subunit (ENSG00000180176-MONOMER)
  Ni2+ = nickel(2+)
  a catecholamine = catecholamine
PMID: 12210722, 6127111
Leads to: step 2

(2) L-dopa + H+ → dopamine + CO2
Inputs: H+ + L-dopa
Outputs: dopamine + CO2
Location: cytosol
Catalysed by: DDC with cofactor pyridoxal-P (EC 4.1.1.28)
Where:
  DDC = complex of 2 aromatic-L-amino-acid decarboxylase subunit (DDC)
PMID: 4091266
Leads to: step 3

(3) dopamine + L-ascorbate + oxygen + H+ → L-dehydro-ascorbate + noradrenaline + H2O
Inputs: O2 + H+ + dopamine + L-ascorbate
Outputs: H2O + L-dehydro-ascorbate + noradrenaline
Location: cytosol
Catalysed by: dopamine beta-monooxygenase with cofactor Cu2+, fumarate, pyrroloquinoline quinone; inhibited by glutathione; inhibited by cys; inhibited by glutathione; inhibited by cys (EC 1.14.17.1)
Where:
  dopamine beta-monooxygenase = complex of 4 dopamine beta-monooxygenase subunit (DBH)
PMID: 14416204, 567644
Leads to: step 4

(4) S-adenosyl-L-methionine + noradrenaline → S-adenosyl-L-homocysteine + adrenaline + H+
Inputs: S-adenosyl-L-methionine + noradrenaline
Outputs: S-adenosyl-L-homocysteine + adrenaline + H+
Location: cytosol
Catalysed by: phenylethanolamine N-methyltransferase (PNMT); inhibited by Cu2+; inhibited by Fe2+; inhibited by Mg2+; inhibited by Fe2+; inhibited by Mg2+; inhibited by Cu2+ (EC 2.1.1.28)
PMID: 11900856, 13863458

Members (4): DBH, DDC, ENSG00000180176-MONOMER, PNMT

Pathway: catecholamine biosynthesis
HumanCyc (Pathway Commons 12) PWY66-301

The catecholamines (norepinephrine, epinephrine and dopamine) are synthesized in the central nervous system (CNS), sympathetic nerves and in the chromaffin cells of the adrenal medulla. Nonneuronal cells in the gastrointestinal tract and the kidneys are among other tissues capable of producing catecholamines. In the CNS, dopamine and norepinephrine are widely distributed, whereas epinephrine is found in the mammalian brain in relatively low concentrations. In the periphery, norepinephrine is the transmitter of the postganglionic sympathetic nervous system and dopamine is involved in the regulation of renal and gastrointestinal function. The main source of epinephrine outside of the CNS are the chromaffin cells of the adrenal medulla. Dopamine, norepinephrine and epinephrine are synthesized by a series of enzymes with cytoplasmic and vesicular locations. This biosynthetic pathway was first postulated in 1939 (PMID 13667411), and the rate-limiting step was experimentally confirmed in1964 (PMID 5836553, 14216443) Synthesis of dopamine, norepinephrine and epinephrine terminates at different points in the pathway depending on the availability, in a given cell-type, of the various biosynthetic enzymes involved in each step.